ANAPC13: pathway-derived functional interactions
Reactome functional interaction network. Organism: Homo sapiens.

ANAPC13 is functionally linked, without direction, to [same complex] ANAPC1, ANAPC10, ANAPC11, ANAPC2, ANAPC4, ANAPC5, ANAPC7, CDC16, CDC20, CDC23, CDC26, CDC27, FZR1.